PCID2 (PCI domain containing 2)
Signalling relations curated in SPIKE. Organism: Homo sapiens.

- Interacts with: SEM1 (Y2H) [PMID 17145710]; NEK6 (Y2H) [PMID 17145710, 17353931]; ILK (Y2H) [PMID 17145710]; BRF2 (Y2H) [PMID 17145710]